H+ (part 9 of 9)
KEGG compound C00080

Reactions
* Lanosterol + 6 Reduced ferredoxin + 6 H+ + 3 Oxygen <=> 4,4-Dimethyl-5alpha-cholesta-8,14,24-trien-3beta-ol + Formate + 6 Oxidized ferredoxin + 4 H2O (R12323, EC 1.14.15.36)
* Luteothin + 4 Reduced ferredoxin + 2 Oxygen + 4 H+ <=> Aureothin + 4 Oxidized ferredoxin + 3 H2O (R12324, EC 1.14.15.37)
* Luteothin + 2 Reduced ferredoxin + Oxygen + 2 H+ <=> (7R)-7-Hydroxyluteothin + 2 Oxidized ferredoxin + H2O (R12325, EC 1.14.15.37)
* (7R)-7-Hydroxyluteothin + 2 Reduced ferredoxin + Oxygen + 2 H+ <=> Aureothin + 2 Oxidized ferredoxin + 2 H2O (R12326, EC 1.14.15.37)
* Acetyl-CoA + n Malonyl-CoA + n NADPH + n NADH + 2n H+ <=> Long-chain acyl-CoA + n CoA + n CO2 + n NADP+ + n NAD+ + n H2O (R12328, EC 2.3.1.-)
* 6 Malonyl-CoA + 5 NADPH + NADH + 6 H+ <=> (2E,5S,6E,8E,10E)-5-Hydroxydodeca-2,6,8,10-tetraenal + 6 CoA + 5 NADP+ + NAD+ + 6 CO2 + 4 H2O (R12337, EC 2.3.1.281)
* Squalene + 2 Ferrocytochrome b5 + Oxygen + 2 H+ <=> (S)-2,3-Epoxysqualene + 2 Ferricytochrome b5 + H2O (R12355, EC 1.14.19.-)
* 3beta-Hydroxy-4,4-dimethylsteroid + NADH + H+ + Oxygen <=> 3beta-Hydroxy-4beta-hydroxymethyl-4alpha-methylsteroid + NAD+ + H2O (R12357, EC 1.14.13.246)
* 3beta-Hydroxy-4beta-hydroxymethyl-4alpha-methylsteroid + NADH + H+ + Oxygen <=> 3beta-Hydroxy-4beta-formyl-4alpha-methylsteroid + NAD+ + 2 H2O (R12358, EC 1.14.13.246)
* 3beta-Hydroxy-4beta-formyl-4alpha-methylsteroid + NADH + H+ + Oxygen <=> 3beta-Hydroxy-4alpha-methylsteroid-4beta-carboxylate + NAD+ + H2O (R12359, EC 1.14.13.246)
* 3beta-Hydroxy-4,4-dimethylsteroid + 3 NADH + 3 H+ + 3 Oxygen <=> 3beta-Hydroxy-4alpha-methylsteroid-4beta-carboxylate + 3 NAD+ + 4 H2O (R12360, EC 1.14.13.246)
* 3beta-Hydroxy-4alpha-methylsteroid-4beta-carboxylate + NAD+ <=> 4alpha-Methyl-3-oxosteroid + NADH + CO2 + H+ (R12361, EC 1.1.1.417)
* 3beta-Hydroxy-4alpha-methylsteroid-4beta-carboxylate + NADP+ <=> 4alpha-Methyl-3-oxosteroid + NADPH + CO2 + H+ (R12362, EC 1.1.1.417)
* 3beta-Hydroxysteroid-4alpha-carboxylate + NAD+ <=> 3-Oxosteroid + NADH + CO2 + H+ (R12366, EC 1.1.1.170, 1.1.1.418)
* 24-Methylidenecycloartanol + 2 Ferrocytochrome b5 + Oxygen + 2 H+ <=> 4alpha-(Hydroxymethyl)-4beta,14alpha-dimethyl-9beta,19-cyclo-5alpha-ergost-24(24(1))-en-3beta-ol + 2 Ferricytochrome b5 + H2O (R12368, EC 1.14.18.10)
* 4alpha-(Hydroxymethyl)-4beta,14alpha-dimethyl-9beta,19-cyclo-5alpha-ergost-24(24(1))-en-3beta-ol + 2 Ferrocytochrome b5 + Oxygen + 2 H+ <=> 4alpha-Formyl-4beta,14alpha-dimethyl-9beta,19-cyclo-5alpha-ergost-24(24(1))-en-3beta-ol + 2 Ferricytochrome b5 + 2 H2O (R12369, EC 1.14.18.10)
* 4alpha-Formyl-4beta,14alpha-dimethyl-9beta,19-cyclo-5alpha-ergost-24(24(1))-en-3beta-ol + 2 Ferrocytochrome b5 + Oxygen + 2 H+ <=> 3beta-Hydroxy-4beta,14alpha-dimethyl-9beta,19-cyclo-5alpha-ergost-24(24(1))-en-4alpha-carboxylate + 2 Ferricytochrome b5 + H2O (R12370, EC 1.14.18.10)
* 3beta-Hydroxy-4beta,14alpha-dimethyl-9beta,19-cyclo-5alpha-ergost-24(24(1))-en-4alpha-carboxylate + NAD+ <=> Cycloeucalenone + NADH + CO2 + H+ (R12371, EC 1.1.1.418)
* 24-Methylenelophenol + 2 Ferrocytochrome b5 + Oxygen + 2 H+ <=> 4alpha-(Hydroxymethyl)ergosta-7,24(24(1))-dien-3beta-ol + 2 Ferricytochrome b5 + H2O (R12372, EC 1.14.18.11)
* 4alpha-(Hydroxymethyl)ergosta-7,24(24(1))-dien-3beta-ol + 2 Ferrocytochrome b5 + Oxygen + 2 H+ <=> 4alpha-Formylergosta-7,24(24(1))-dien-3beta-ol + 2 Ferricytochrome b5 + 2 H2O (R12373, EC 1.14.18.11)
* 4alpha-Formylergosta-7,24(24(1))-dien-3beta-ol + 2 Ferrocytochrome b5 + Oxygen + 2 H+ <=> 3beta-Hydroxyergosta-7,24(24(1))-dien-4alpha-carboxylate + 2 Ferricytochrome b5 + H2O (R12374, EC 1.14.18.11)
* 3beta-Hydroxyergosta-7,24(24(1))-dien-4alpha-carboxylate + NAD+ <=> Episterone + NADH + CO2 + H+ (R12375, EC 1.1.1.418)
* 4alpha-Carboxy-stigmasta-7,24(24(1))-dien-3beta-ol + NAD+ <=> Avenastenone + NADH + CO2 + H+ (R12376, EC 1.1.1.418)
* 24-Methylidenecycloartanol + 6 Ferrocytochrome b5 + 3 Oxygen + 6 H+ <=> 3beta-Hydroxy-4beta,14alpha-dimethyl-9beta,19-cyclo-5alpha-ergost-24(24(1))-en-4alpha-carboxylate + 6 Ferricytochrome b5 + 4 H2O (R12377, EC 1.14.18.10)
* 24-Methylenelophenol + 6 Ferrocytochrome b5 + 3 Oxygen + 6 H+ <=> 3beta-Hydroxyergosta-7,24(24(1))-dien-4alpha-carboxylate + 6 Ferricytochrome b5 + 4 H2O (R12378, EC 1.14.18.11)
* 24-Ethylidenelophenol + 6 Ferrocytochrome b5 + 3 Oxygen + 6 H+ <=> 4alpha-Carboxy-stigmasta-7,24(24(1))-dien-3beta-ol + 6 Ferricytochrome b5 + 4 H2O (R12379, EC 1.14.18.11)
* 8 (S)-Methylmalonyl-CoA + Palmitoyl-[(hydroxy)phthioceranic acid synthase] + 16 NADPH + 16 H+ <=> 8 CoA + C40-Phthioceranyl-[(hydroxy)phthioceranic acid synthase] + 16 NADP+ + 8 CO2 + 8 H2O (R12380, EC 2.3.1.287)
* 7 (S)-Methylmalonyl-CoA + Palmitoyl-[(hydroxy)phthioceranic acid synthase] + 14 NADPH + 14 H+ <=> 7 CO2 + C37-Phthioceranyl-[(hydroxy)phthioceranic acid synthase] + 14 NADP+ + 7 CoA + 7 H2O (R12381, EC 2.3.1.287)
* Cycloeucalenone + NADPH + H+ <=> Cycloeucalenol + NADP+ (R12399, EC 1.1.1.270)
* Episterone + NADPH + H+ <=> Episterol + NADP+ (R12400, EC 1.1.1.270)
* Avenastenone + NADPH + H+ <=> Delta7-Avenasterol + NADP+ (R12401, EC 1.1.1.270)
* 3beta-Hydroxysteroid + NADP+ <=> 3-Oxosteroid + NADPH + H+ (R12402, EC 1.1.1.270)
* 4alpha-Methylzymosterol + 6 Ferrocytochrome b5 + 3 Oxygen + 6 H+ <=> 4alpha-Carboxy-5alpha-cholesta-8,24-dien-3beta-ol + 6 Ferricytochrome b5 + 4 H2O (R12403, EC 1.14.18.9)
* 4alpha-Carboxy-5alpha-cholesta-8,24-dien-3beta-ol + NADP+ <=> Zymosterone + NADPH + H+ + CO2 (R12404, EC 1.1.1.170)
* Zymosterone + NADPH + H+ <=> Zymosterol + NADP+ (R12405, EC 1.1.1.270)
* 3beta-Hydroxysteroid-4alpha-carboxylate + NADP+ <=> 3-Oxosteroid + CO2 + NADPH + H+ (R12406, EC 1.1.1.170)
* L-Lysine + 2-Oxoglutarate + Oxygen + Cl- + H+ <=> 4-Chloro-L-lysine + Succinate + CO2 + H2O (R12407, EC 1.14.20.-)
* 2-Amino-4-chloro-4-pentenoic acid <=> L-Propargylglycine + Cl- + H+ (R12409, EC 4.5.1.-)
* Linoleoyl-[glycerolipid] + 2 Ferrocytochrome b5 + Oxygen + 2 H+ <=> alpha-Linolenoyl-[glycerolipid] + 2 Ferricytochrome b5 + 2 H2O (R12416, EC 1.14.19.25)
* 2 Reduced [2Fe-2S] ferredoxin + NADP+ + H+ <=> 2 Oxidized [2Fe-2S] ferredoxin + NADPH (R12422, EC 1.18.1.7)
* [Lipoyl-carrier protein E2]-N6-octanoyl-L-lysine + [Fe-S] cluster scaffold protein carrying a [4Fe-4S]2+ cluster + 2 S-Adenosyl-L-methionine + 2 Reduced [2Fe-2S] ferredoxin + 8 H+ <=> Enzyme N6-(dihydrolipoyl)lysine + [Fe-S] cluster scaffold protein + 2 Hydrogen sulfide + 4 Fe2+ + 2 L-Methionine + 2 5'-Deoxyadenosine + 2 Oxidized [2Fe-2S] ferredoxin (R12423, EC 2.8.1.8)
* [Glycine cleavage system H]-N6-octanoyl-L-lysine + [Fe-S] cluster scaffold protein carrying a [4Fe-4S]2+ cluster + 2 S-Adenosyl-L-methionine + 2 Reduced [2Fe-2S] ferredoxin + 8 H+ <=> Dihydrolipoylprotein + [Fe-S] cluster scaffold protein + 2 Hydrogen sulfide + 4 Fe2+ + 2 L-Methionine + 2 5'-Deoxyadenosine + 2 Oxidized [2Fe-2S] ferredoxin (R12424, EC 2.8.1.8)
* Dihydrolipoyl-AMP + Lipoyl-carrier protein E2 <=> Enzyme N6-(lipoyl)lysine + AMP + 2 H+ (R12435)
* Cyclohexane-1-carbonyl-CoA + NADP+ <=> Cyclohex-1-ene-1-carbonyl-CoA + NADPH + H+ (R12453, EC 1.3.1.120)
* 2 Methanethiol + NAD+ <=> Dimethyl disulfide + NADH + H+ (R12457, EC 1.8.1.21)
* 4-Nitrobenzoyl-CoA + Malonyl-CoA + 4 (S)-Methylmalonyl-CoA + 4 NADPH + 4 H+ <=> Demethylluteothin + 5 CO2 + 6 CoA + 4 NADP+ + 3 H2O (R12467, EC 2.3.1.289)
* 4-Nitrobenzoyl-CoA + Malonyl-CoA + 6 (S)-Methylmalonyl-CoA + 6 NADPH + 6 H+ <=> Demethyldeoxyspectinabilin + 7 CO2 + 8 CoA + 6 NADP+ + 5 H2O (R12468, EC 2.3.1.290)
* (+)-cis,cis-Nepetalactol + NAD+ <=> (+)-cis,cis-Nepetalactone + NADH + H+ (R12483, EC 1.1.1.419)
* cis-trans-Nepetalactol + NAD+ <=> Nepetalactone cis-trans-form + NADH + H+ (R12484, EC 1.1.1.419)
* D-Apiofuranose + NAD+ <=> D-Apionolactone + NADH + H+ (R12502, EC 1.1.1.420)
* D-Apionate + NAD+ <=> 3-Oxoisoapionate + NADH + H+ (R12503, EC 1.1.1.421)
* Hydrogen sulfide + L-Aspartate 4-semialdehyde + 2 Reduced ferredoxin + 2 H+ <=> L-Homocysteine + H2O + 2 Oxidized ferredoxin (R12505, EC 2.8.1.16)
* 2 Oxygen + Ubiquinol <=> 2 Superoxide + Ubiquinone + 2 H+ (R12508, EC 1.10.3.17)
* Stachydrine + NADH + H+ + Oxygen <=> N-Methyl-L-proline + Formaldehyde + NAD+ + H2O (R12511, EC 1.14.13.247)
* Stachydrine + NADPH + H+ + Oxygen <=> N-Methyl-L-proline + Formaldehyde + NADP+ + H2O (R12512, EC 1.14.13.247)
* (6E)-8-Oxogeranial + NADH + H+ <=> (S)-8-Oxocitronellyl enol + NAD+ (R12517, EC 1.3.1.122)
* (6E)-8-Oxogeranial + NADPH + H+ <=> (S)-8-Oxocitronellyl enol + NADP+ (R12518, EC 1.3.1.122)
* (6E)-8-Oxogeranial + NADPH + H+ <=> (R)-8-Oxocitronellyl enol + NADP+ (R12519, EC 1.3.1.123)
* (+)-(1S,2S)-Pseudoephedrine + NAD+ <=> (S)-2-(Methylamino)-1-phenylpropan-1-one + NADH + H+ (R12522, EC 1.1.1.422)
* 4-Amino-4-deoxyprephenate + NAD+ <=> 3-(4-Aminophenyl)pyruvate + NADH + CO2 + H+ (R12523, EC 1.3.1.121)
* FMN-N5-oxide + NADH <=> FMN + H2O + NAD+ + H+ (R12539, EC 1.14.14.22, 1.14.99.46)
* Uracil + Reduced FMN + Oxygen + NADH <=> Ureidoacrylate + H2O + FMN + NAD+ + H+ (R12544, EC 1.14.99.46)
* Thymine + Reduced FMN + Oxygen + NADH <=> Methylureidoacrylate + H2O + FMN + NAD+ + H+ (R12546, EC 1.14.99.46)
* 5,10-Methylenetetrahydrofolate + tRNA containing uridine at position 54 + NADH + H+ <=> Tetrahydrofolate + tRNA containing ribothymidine at position 54 + NAD+ (R12548, EC 2.1.1.74)
* UDP-2-acetamido-2,6-dideoxy-beta-L-lyxo-4-hexulose + NADPH + H+ <=> UDP-2-acetamido-2,6-dideoxy-beta-L-talose + NADP+ (R12552, EC 1.1.1.367)
* UDP-2-acetamido-4-dehydro-2,6-dideoxyglucose + NADPH + H+ <=> UDP-2-acetamido-2,6-dideoxy-alpha-D-glucose + NADP+ (R12556, EC 1.1.1.426, 1.1.1.-)
* Ephedrine + NAD+ <=> (S)-2-Methylamino-1-phenylpropan-1-one + NADH + H+ (R12560, EC 1.1.1.423)
* NADH + ROOH + H+ <=> NAD+ + H2O + ROH (R12579, EC 1.11.1.26)
* UDP-2-acetamido-2,6-dideoxy-beta-L-lyxo-4-hexulose + NADPH + H+ <=> UDP-2-acetamido-2,6-dideoxy-beta-L-mannose + NADP+ (R12604, EC 1.1.1.-)
* trans-2,3-Dehydroacyl-CoA + NADP+ <=> (2E,4Z)-2,4-Dienoyl-CoA + NADPH + H+ (R12620, EC 1.3.1.34)
* (3E)-3-Enoyl-CoA + NADP+ <=> (2E,4E)-2,4-Dienoyl-CoA + NADPH + H+ (R12629, EC 1.3.1.124)
* (3E)-3-Enoyl-CoA + NADP+ <=> (2E,4Z)-2,4-Dienoyl-CoA + NADPH + H+ (R12630, EC 1.3.1.124)
* Thiocyanate + 2 Ferricytochrome c + H2O <=> Cyanate + Sulfur + 2 Ferrocytochrome c + H+ (R12631, EC 1.8.2.7)
* D-Xylose + NADP+ <=> D-Xylono-1,4-lactone + NADPH + H+ (R12643, EC 1.1.1.424)
* 7,8-Dihydrobiopterin + NADP+ <=> Biopterin + NADPH + H+ (R12644, EC 1.5.1.33)
* (+)-Pinoresinol + 2 Oxidized azurin + H2O <=> (+)-6-Hydroxypinoresinol + 2 Reduced azurin + 2 H+ (R12653, EC 1.17.9.2)
* 3 Malonyl-CoA + 5 Methylmalonyl-CoA + 7 NADPH + 7 H+ <=> Protomycinolide IV + 8 CoA + 8 CO2 + 4 H2O + 7 NADP+ (R12660)
* N,N-Dimethyl-N'-phenylurea compound + Reduced ferredoxin + Oxygen + H+ <=> N-Methyl-N'-phenylurea compound + Oxidized ferredoxin + Formaldehyde + H2O (R12673, EC 1.14.15.38)
* Levoglucosan + NAD+ <=> 3-Dehydrolevoglucosan + NADH + H+ (R12713, EC 1.1.1.425)
* Decanoyl-[acp] + 4 Reduced ferredoxin + 2 Oxygen + 4 H+ <=> Dec-9-ynoyl-[acyl-carrier protein] + 4 Reduced ferredoxin + 4 H2O (R12715, EC 1.14.19.78)
* Decanoyl-[acp] + 2 Reduced ferredoxin + Oxygen + 2 H+ <=> Dec-9-enoyl-[acyl-carrier protein] + 2 Oxidized ferredoxin + 2 H2O (R12716, EC 1.14.19.78)
* Dec-9-enoyl-[acyl-carrier protein] + 2 Reduced ferredoxin + Oxygen + 2 H+ <=> Dec-9-ynoyl-[acyl-carrier protein] + 2 Oxidized ferredoxin + 2 H2O (R12717, EC 1.14.19.78)
* CO2 + Hydrogen <=> Formate (R12754, EC 1.17.98.5, 1.17.98.-)
* UDP-2-acetamido-4-dehydro-2,6-dideoxyglucose + NADH + H+ <=> UDP-2-acetamido-2,6-dideoxy-alpha-D-glucose + NAD+ (R12760, EC 1.1.1.426)
* Agroclavine + NADPH + H+ + Oxygen <=> Elymoclavine + NADP+ + H2O (R12827, EC 1.14.13.-)
* Elymoclavine + 2 NADPH + 2 H+ + 2 Oxygen <=> Paspalic acid + 2 NADP+ + 3 H2O (R12828, EC 1.14.13.-)
* Coumarin + NADH + H+ <=> Dihydrocoumarin + NAD+ (R12838)
* Xanthotoxin + NADPH + Oxygen + H+ <=> 5-Hydroxyxanthotoxin + NADP+ + H2O (R12877, EC 1.14.14.-)
* Scopoletin + NADPH + Oxygen + H+ <=> Fraxetin + NADP+ + H2O (R12878, EC 1.14.14.-)
* Esculetin + NADPH + Oxygen + H+ <=> 6,7,8-Trihydroxycoumarin + NADP+ + H2O (R12879, EC 1.14.14.-)
* 3-Dehydroshikimate + NADP+ <=> 3,5-Dehydroshikimate + NADPH + H+ (R12885, EC 1.1.1.25)
* L-Aspartate + 3 NADPH + 3 H+ + 3 Oxygen <=> (2S)-2-Nitrobutanedioate + 3 NADP+ + 4 H2O (R12907, EC 1.14.13.248)
* L-Aspartate + NADPH + H+ + Oxygen <=> N-Hydroxy-L-aspartate + NADP+ + H2O (R12908, EC 1.14.13.248)
* N-Hydroxy-L-aspartate + NADPH + H+ + Oxygen <=> N,N-Dihydroxy-L-aspartate + NADP+ + H2O (R12909, EC 1.14.13.248)
* (2S)-2-Nitrosobutanedioate + NADPH + H+ + Oxygen <=> (2S)-2-Nitrobutanedioate + NADP+ + H2O (R12911, EC 1.14.13.248)
* 3-Amino-4-hydroxybenzoate + NADPH + H+ + Oxygen <=> 3-Amino-2,4-dihydroxybenzoate + NADP+ + H2O (R12912, EC 1.14.13.249)
* 1-Methylpyrrolinium + 2 Malonyl-CoA + H2O <=> 4-(1-Methyl-2-pyrrolidinyl)-3-oxobutanoate + 2 CoA + 2 CO2 + H+ (R12915, EC 2.3.1.74)
* N(omega)-Methyl-L-arginine + 2 NADH + 2 H+ + 3 Oxygen <=> N(delta)-Hydroxy-N(omega)-methyl-N(omega)-nitroso-L-citrulline + 2 NAD+ + 3 H2O (R12921, EC 1.14.13.250)
* N(omega)-Methyl-L-arginine + NADH + H+ + Oxygen <=> N(delta)-Hydroxy-N(omega)-methyl-L-arginine + NAD+ + H2O (R12922, EC 1.14.13.250)
* N(delta)-Hydroxy-N(omega)-methyl-L-arginine + NADH + H+ + Oxygen <=> N(delta),N'(omega)-Dihydroxy-N(omega)-methyl-L-arginine + NAD+ + H2O (R12923, EC 1.14.13.250)
* 4 Cu+ + 4 H+ + Oxygen <=> 4 Cu2+ + 2 H2O (R12925, EC 1.16.3.4)
* (8S)-8-Amino-7-oxononanoate + Protein lysine + NADPH + H+ <=> [Protein]-N6-[(2S,3R)-2-amino-8-carboxyoctan-3-yl]-L-lysine + H2O + NADP+ (R12949, EC 2.6.1.121)
* [Protein]-N6-[(2S,3R)-2-amino-8-carboxyoctan-3-yl]-L-lysine + CO2 + H2O + NADP+ <=> (7R,8S)-8-Amino-7-(carboxyamino)nonanoate + [Protein]-(S)-2-amino-6-oxohexanoate + NADPH + H+ (R12950, EC 2.6.1.121)
* (8S)-8-Amino-7-oxononanoate + Protein lysine + NADH + H+ <=> [Protein]-N6-[(2S,3R)-2-amino-8-carboxyoctan-3-yl]-L-lysine + H2O + NAD+ (R12952, EC 2.6.1.121)
* [Protein]-N6-[(2S,3R)-2-amino-8-carboxyoctan-3-yl]-L-lysine + CO2 + H2O + NAD+ <=> (7R,8S)-8-Amino-7-(carboxyamino)nonanoate + [Protein]-(S)-2-amino-6-oxohexanoate + NADH + H+ (R12953, EC 2.6.1.121)
* Hypotaurine + NADPH + H+ + Oxygen <=> Taurine + NADP+ + H2O (R12959, EC 1.8.1.-)
* (2R)-2-Hydroxy-4-(methylsulfanyl)butanoate + NAD+ <=> 4-Methylthio-2-oxobutanoic acid + NADH + H+ (R12964, EC 1.1.1.428)
* alpha-L-Arabinopyranose + NAD+ <=> L-Arabinono-1,4-lactone + NADH + H+ (R12971, EC 1.1.1.376)
* alpha-L-Arabinopyranose + NADP+ <=> L-Arabinono-1,4-lactone + NADPH + H+ (R12972, EC 1.1.1.376)
* Adenine + NAD+ + H2O <=> 8-Hydroxyadenine + NADH + H+ (R12987, EC 1.17.1.4)
* 8-Hydroxyadenine + NAD+ + H2O <=> 2,8-Dihydroxyadenine + NADH + H+ (R12988, EC 1.17.1.4)
* 8-[(1R,2R)-3-Oxo-2-{(Z)-pent-2-enyl}cyclopentyl]octanoate + NADP+ <=> (9R,13R)-12-Oxo-phytodienoic acid + NADPH + H+ (R12992, EC 1.3.1.42)
* D-Glucose + NADP+ <=> 6-Dehydro-D-glucose + NADPH + H+ (R12997, EC 1.1.1.432)
* 2-Hydroxyethanesulfonate + NAD+ <=> Sulfoacetaldehyde + NADH + H+ (R13009, EC 1.1.1.433)
* Betaine + NADH + H+ + Oxygen <=> N,N-Dimethylglycine + NAD+ + Formaldehyde + H2O (R13016, EC 1.14.13.251)
* Secondary-alkyl amine + NAD+ + H2O <=> Ketone + NADH + Ammonia + H+ (R13021, EC 1.4.1.28)
* Secondary-alkyl amine + NADP+ + H2O <=> Ketone + NADPH + Ammonia + H+ (R13022, EC 1.4.1.28)
* N,N-Dimethylglycine + 2 Oxidized ferredoxin + H2O <=> Sarcosine + Formaldehyde + 2 Reduced ferredoxin + 2 H+ (R13028, EC 1.5.7.3)
* Sarcosine + 2 Oxidized ferredoxin + H2O <=> Glycine + Formaldehyde + 2 Reduced ferredoxin + 2 H+ (R13029, EC 1.5.7.3)
* L-Tyrosine + NADPH + Oxygen + H+ <=> 3,4-Dihydroxy-L-phenylalanine + NADP+ + H2O (R13031, EC 1.14.-.-)
* 3,4-Dihydroxy-L-phenylalanine + NADPH + Oxygen + H+ <=> 2-Carboxy-2,3-dihydro-5,6-dihydroxyindole + NADP+ + 2 H2O (R13032, EC 1.14.-.-)
* Androstan-3alpha,17beta-diol + NAD+ <=> Androsterone + NADH + H+ (R13039, EC 1.1.1.51, 1.1.1.-)
* 5(S)-HETE + NADP+ <=> 5-OxoETE + NADPH + H+ (R13040, EC 1.1.1.-)
* 11alpha-Hydroxy-9,15-dioxoprostanoate + NAD+ <=> (13E)-11alpha-Hydroxy-9,15-dioxoprost-13-enoate + NADH + H+ (R13041, EC 1.3.1.48)
* 11alpha-Hydroxy-9,15-dioxoprostanoate + NADP+ <=> (13E)-11alpha-Hydroxy-9,15-dioxoprost-13-enoate + NADPH + H+ (R13042, EC 1.3.1.48)
* Daidzein + NADPH + H+ <=> (R)-Dihydrodaidzein + NADP+ (R13054, EC 1.3.1.-)
* (S)-Dihydrodaidzein + NADPH + H+ <=> (3S,4R)-Tetrahydrodaidzein + NADP+ (R13056, EC 1.1.1.-)
* alpha-Linolenoyl-[glycerolipid] + 2 Ferrocytochrome b5 + Oxygen + 2 H+ <=> Stearidonoyl-[glycerolipid] + 2 Ferricytochrome b5 + 2 H2O (R13058, EC 1.14.19.47)
* Linoleoyl-[glycerolipid] + 2 Ferrocytochrome b5 + Oxygen + 2 H+ <=> gamma-Linolenoyl-[glycerolipid] + 2 Ferricytochrome b5 + 2 H2O (R13059, EC 1.14.19.47)
* Taxifolin + NADH + H+ <=> 2-Hydroxy-1-(2,4,6-trihydroxyphenyl)-3-(3,4-dihydroxyphenyl)propan-1-one + NAD+ (R13070)
* Dihydrokaempferol + NADH + H+ <=> 2-Hydroxy-1-(2,4,6-trihydroxyphenyl)-3-(4-hydroxyphenyl)propan-1-one + NAD+ (R13071)
* Eriodictyol + NADH + H+ <=> 3-Hydroxyphloretin + NAD+ (R13072)
* Naringenin + NADH + H+ <=> Phloretin + NAD+ (R13073)
* Alphitonin + 2 H2O <=> 3,4-Dihydroxyphenylacetate + Phloroglucinol + CO2 + 2 H+ (R13085)
* (-)-3-exo-Hydroxycamphor + NAD+ <=> (-)-Bornane-2,5-dione + NADH + H+ (R13093, EC 1.1.1.327)
* beta-L-Fucopyranose + NADP+ <=> L-Fucono-1,5-lactone + NADPH + H+ (R13105, EC 1.1.1.435)
* Fumagillol + NADP+ <=> 5-Dehydrofumagillol + NADPH + H+ (R13106, EC 1.1.1.437)
* Propanoate + NAD+ <=> Acrylic acid + NADH + H+ (R13136, EC 1.3.1.125)
* sym-Homospermidine + Oxygen + H+ <=> N-(4-Aminobutylpyrrolinium) ion + Hydrogen peroxide + Ammonia (R13138, EC 1.4.3.27)
* N-(4-Oxobutylpyrrolinium) ion <=> 1-Formylpyrrolizidine + H+ (R13140, EC 1.4.3.27)
* L-Glutamate 5-semialdehyde + NADP+ + H2O <=> L-Glutamate + NADPH + H+ (R13148, EC 1.2.1.88)
* 3-Oxo-5beta-steroid + NADP+ <=> 3-Oxo-Delta4-steroid + NADPH + H+ (R13168, EC 1.3.1.3)
* NADPH + NAD+ + H+ <=> NADP+ + NADH + H+ (R13176, EC 7.1.1.1)
* (R)-Acetoin + CoA + NAD+ <=> Acetaldehyde + Acetyl-CoA + NADH + H+ (R13177, EC 2.3.1.190)
* 9 ATP + 6 NADPH + 3 CO2 + 5 H2O + 6 H+ <=> 9 ADP + 6 NADP+ + D-Glyceraldehyde 3-phosphate + 8 Orthophosphate (R13205)
* 3 ATP + NADPH + 3 CO2 + HCO3- + NADH + 4 Reduced ferredoxin + Hydroquinone + 6 H+ <=> 3 ADP + NADP+ + Oxaloacetate + 3 Orthophosphate + NAD+ + 4 Oxidized ferredoxin + Quinone + H2O (R13206)
* 3 ATP + NADPH + 4 CO2 + NADH + 4 Reduced ferredoxin + Hydroquinone + 6 H+ <=> 2 ADP + AMP + NADP+ + Oxaloacetate + 2 Orthophosphate + Diphosphate + NAD+ + 4 Oxidized ferredoxin + Quinone (R13207)
* ATP + 2 NADPH + 2 CO2 + CoA + NADH + 2 Reduced ferredoxin + 5 H+ <=> ADP + 2 NADP+ + Acetyl-CoA + Orthophosphate + NAD+ + 2 Oxidized ferredoxin + 2 H2O (R13208)
* 5 ATP + 6 NADPH + 3 HCO3- + Quinone + 6 H+ <=> 3 ADP + 2 AMP + 6 NADP+ + Pyruvate + 3 Orthophosphate + 2 Diphosphate + Hydroquinone + H2O (R13209)
* 3 ATP + 2 NADPH + 2 CO2 + CoA + 2 Reduced ferredoxin + Hydroquinone + H2O + 4 H+ <=> ADP + 2 AMP + 2 NADP+ + Acetyl-CoA + 3 Orthophosphate + Diphosphate + 2 Oxidized ferredoxin + Quinone (R13210)
* 4 ATP + 5 NADPH + 2 HCO3- + CoA + NAD+ + 4 H+ <=> 2 ADP + 2 AMP + 5 NADP+ + Acetyl-CoA + 2 Orthophosphate + 2 Diphosphate + NADH + H2O (R13211)
* 3-Oxo-5alpha-steroid + NADP+ <=> 3-Oxo-Delta4-steroid + NADPH + H+ (R13214, EC 1.3.1.22)
* 5alpha-Pregnan-17alpha-ol-3,20-dione + NADP+ <=> 17alpha-Hydroxyprogesterone + NADPH + H+ (R13215, EC 1.3.1.22)
* 5alpha-Pregnan-17alpha-ol-3,20-dione + NADH + H+ <=> 5alpha-Pregnane-3alpha,17alpha-diol-20-one + NAD+ (R13216, EC 1.1.1.239, 1.1.1.357)
* 5alpha-Pregnan-17alpha-ol-3,20-dione + NADPH + H+ <=> 5alpha-Pregnane-3alpha,17alpha-diol-20-one + NADP+ (R13217, EC 1.1.1.357)
* Androsterone + NADPH + H+ <=> Androstan-3alpha,17beta-diol + NADP+ (R13219, EC 1.1.1.51, 1.1.1.64)
* 5alpha-Androstane-3,17-dione + NADPH + H+ <=> Dihydrotestosterone + NADP+ (R13220, EC 1.1.1.51, 1.1.1.64)
* 5alpha-Androstane-3,17-dione + NADH + H+ <=> Dihydrotestosterone + NAD+ (R13221, EC 1.1.1.51)
* 3 ATP + NADPH + 3 CO2 + HCO3- + 2 NADH + 4 Reduced ferredoxin + 7 H+ <=> 3 ADP + NADP+ + Oxaloacetate + 3 Orthophosphate + 2 NAD+ + 4 Oxidized ferredoxin + H2O (R13222)
* Hydroquinone + 2 Ferricytochrome c <=> Quinone + 2 Ferrocytochrome c + 2 H+ (R13224, EC 7.1.1.8)
* 2-epi-5-epi-Valiolone + NAD+ <=> Demethylgadusol + NADH + H+ (R13233, EC 1.3.1.126)
* 2 Hydroquinone + Oxygen + 8 H+ <=> 2 Quinone + 2 H2O + 8 H+ (R13247, EC 7.1.1.3)
* 4 Fe2+ + Oxygen + 6 H2O <=> 4 Iron(III) oxide-hydroxide + 8 H+ (R13250, EC 1.16.3.2)
* 2 Fe2+ + Oxygen + 4 H2O <=> 2 Iron(III) oxide-hydroxide + 4 H+ + Hydrogen peroxide (R13251, EC 1.16.3.2)
* 2 Fe2+ + Hydrogen peroxide + 2 H2O <=> 2 Iron(III) oxide-hydroxide + 4 H+ (R13252, EC 1.16.3.2)
* Acetyl-CoA + n Malonyl-CoA + n NADPH + n NADH + 2n H+ <=> Very-long-chain acyl-CoA + n CoA + n CO2 + n NADP+ + n NAD+ + n H2O (R13255, EC 2.3.1.-)
* Long-chain (3R)-3-hydroxyacyl-[acyl-carrier protein] + NADP+ <=> Long-chain 3-oxoacyl-[acyl-carrier protein] + NADPH + H+ (R13259, EC 1.1.1.-)
* Long-chain acyl-[acyl-carrier protein] + NAD+ <=> Long-chain trans-2-enoyl-[acyl-carrier protein] + NADH + H+ (R13261, EC 1.3.1.118)
* Very-long-chain (3R)-3-hydroxyacyl-[acyl-carrier protein] + NADP+ <=> Very-long-chain 3-oxoacyl-[acyl-carrier protein] + NADPH + H+ (R13263, EC 1.1.1.-)
* Very-long-chain acyl-[acyl-carrier protein] + NAD+ <=> Very-long-chain trans-2-enoyl-[acyl-carrier protein] + NADH + H+ (R13265, EC 1.3.1.118)
* Ultra-long-chain mono-unsaturated (3R)-3-hydroxyacyl-[acyl-carrier protein] + NADP+ <=> Ultra-long-chain mono-unsaturated 3-oxo-fatty acyl-[acyl-carrier protein] + NADPH + H+ (R13267, EC 1.1.1.-)
* Ultra-long-chain mono-unsaturated acyl-[acyl-carrier protein] + NAD+ <=> Ultra-long-chain mono-unsaturated trans-2-enoyl-[acyl-carrier protein] + NADH + H+ (R13269, EC 1.3.1.118)
* Ultra-long-chain di-unsaturated (3R)-3-hydroxyacyl-[acyl-carrier protein] + NADP+ <=> Ultra-long-chain di-unsaturated 3-oxo-fatty acyl-[acyl-carrier protein] + NADPH + H+ (R13271, EC 1.1.1.-)
* Ultra-long-chain di-unsaturated acyl-[acyl-carrier protein] + NAD+ <=> Ultra-long-chain di-unsaturated trans-2-enoyl-[acyl-carrier protein] + NADH + H+ (R13273, EC 1.3.1.118)
* Trehalose monomycolate + NADP+ <=> Trehalose mycolic-beta-ketoester + NADPH + H+ (R13276)
* cis-4-Hydroxycyclohexane-1-carboxylate + NAD+ <=> 4-Oxocyclohexanecarboxylate + NADH + H+ (R13283, EC 1.1.1.438)
* Putrescine + NADPH + H+ + Oxygen <=> N-Hydroxyputrescine + NADP+ + H2O (R13286, EC 1.14.13.252)
* N1-[(S)-3-amino-3-carboxypropyl]agmatine + NADP+ + H2O <=> Agmatine + L-Aspartate 4-semialdehyde + NADPH + H+ (R13291, EC 1.5.1.55)
* Cyclohexane-1-carboxylate + 2 Reduced ferredoxin + Oxygen + 2 H+ <=> trans-4-Hydroxycyclohexanecarboxylate + 2 Oxidized ferredoxin + H2O (R13327, EC 1.14.15.40)
* 3,17-Didehydrostemmadenine <=> 17-Dehydropreakuammicine + H+ (R13329, EC 1.14.19.80)
* 18-Hydroxynorfluorocurarine + NADPH + H+ <=> Wieland-Gumlich aldehyde + NADP+ (R13333, EC 1.5.1.57)
* (19E)-Geissoschizine + Oxygen + [Reduced NADPH---hemoprotein reductase] + H+ <=> 3,17-Didehydrostemmadenine + [Oxidized NADPH---hemoprotein reductase] + 2 H2O (R13342, EC 1.14.19.80)
* Dihydroprecondylocarpine acetate + NADP+ <=> Precondylocarpine acetate + NADPH + H+ (R13345, EC 1.3.1.128)
* Stemmadenine + NADP+ <=> 17-Dehydrostemmadenine + NADPH + H+ (R13349, EC 1.1.1.439)
* Rhazimol + NADP+ <=> Rhazimal + NADPH + H+ (R13377, EC 1.1.1.440)
* (20S)-19,20-Dihydrovomilenine + NADP+ <=> Vomilenine + NADPH + H+ (R13383, EC 1.3.1.73)
* Aldehyde + H2O + Oxidized ferredoxin <=> Carboxylate + 2 Reduced ferredoxin + H+ (R13386, EC 1.97.1.13)
* Alkanesulfonate + 2 H2O + 4 Oxidized ferredoxin <=> Carboxylate + Sulfite + 4 Reduced ferredoxin + H+ (R13387, EC 1.97.1.13)
* p-Benzoquinone + Selenite + H2O + 2 H+ <=> Hydroquinone + Selenate (R13388, EC 1.97.1.14)
* Tetrathionate + H2O <=> Thiosulfate + Sulfur + Sulfate + H+ (R13400, EC 3.12.1.-)
* Polyprenol + NAD+ <=> ditrans,polycis-Polyprenal + NADH + H+ (R13402, EC 1.1.1.441)
* Dolichol + NADP+ <=> Dolichal + NADPH + H+ (R13403, EC 1.1.1.441)
* L-Tryptophan + Nitric oxide + Oxygen + Reduced ferredoxin + H+ <=> 4-Nitro-L-tryptophan + H2O + Oxidized ferredoxin (R13417, EC 1.14.15.41)
* Met-Arg-Tyr-Leu-His + Nitric oxide + Oxygen + Reduced ferredoxin + H+ <=> Met-Arg-(3-NO2)-Tyr-Leu-His + H2O + Oxidized ferredoxin (R13422, EC 1.14.15.42)
* Nocardicin C + 2 Reduced ferredoxin + Oxygen + 2 H+ <=> 2'-N-Hydroxynocardicin C + 2 Oxidized ferredoxin + H2O (R13423, EC 1.14.15.43)
* 2'-N-Hydroxynocardicin C + 2 Reduced ferredoxin + Oxygen + 2 H+ <=> 2'-N,N-Dihydroxynocardicin C + 2 Oxidized ferredoxin + H2O (R13424, EC 1.14.15.43)
* 2-Polyprenyl-6-methoxyphenol + 2 Reduced [2Fe-2S] ferredoxin + Oxygen + 2 H+ <=> 2-Methoxy-6-all-trans-polyprenyl-1,4-benzoquinol + 2 Oxidized [2Fe-2S] ferredoxin + H2O (R13426, EC 1.14.15.46)
* Dolichal + NADP+ <=> ditrans,polycis-Polyprenal + NADPH + H+ (R13444, EC 1.3.1.94)
* Dehydrosecodine + Acetate + NADP+ <=> Precondylocarpine acetate + NADPH + H+ (R13445, EC 1.3.1.128)
* (2R)-2-Hydroxy-4-(methylsulfanyl)butanoate + NADP+ <=> 4-Methylthio-2-oxobutanoic acid + NADPH + H+ (R13446, EC 1.1.1.-)
* 5-Methoxy-2-methyl-3-(all-trans-polyprenyl)benzene-1,4-diol <=> 2-Polyprenyl-3-methyl-6-methoxy-1,4-benzoquinone + 2 H+ + 2 e- (R13456)
* 24-Hydroxy-3-oxocholest-4-en-26-oyl-CoA + NAD+ <=> 3,24-Dioxocholest-4-en-26-oyl-CoA + NADH + H+ (R13466, EC 1.1.1.-)
* (22S)-Hydroxy-3-oxochol-4-en-24-oyl-CoA + NAD+ <=> 3,22-Dioxochol-4-en-24-oyl-CoA + NADH + H+ (R13470, EC 1.1.1.-)
* Long-chain acyl-CoA + 2 NADH + 2 H+ <=> Long-chain alcohol + 2 NAD+ + CoA (R13539, EC 1.2.1.108)
* 1-Methylpyrrolinium + 3-Oxoglutarate <=> 4-(1-Methyl-2-pyrrolidinyl)-3-oxobutanoate + CO2 + H+ (R13544)
* 4-Nitrobenzoate + 2 NADPH + 2 H+ <=> 4-Hydroxylaminobenzoate + 2 NADP+ + H2O (R13557, EC 1.7.1.-)
* Sulfoacetaldehyde + NAD+ + CoA <=> Sulfoacetyl-CoA + NADH + H+ (R13565)
* 6-Sulfo-alpha-D-quinovose + NAD+ <=> 6-Deoxy-6-sulfo-D-glucono-1,5-lactone + NADH + H+ (R13567, EC 1.1.1.390)
* 6-Sulfo-beta-D-quinovose + NAD+ <=> 6-Deoxy-6-sulfo-D-glucono-1,5-lactone + NADH + H+ (R13568, EC 1.1.1.390)
* 3-Oxopropane-1-sulfonate + NADH + H+ <=> 3-Hydroxypropane-1-sulfonate + NAD+ (R13571, EC 1.1.1.-)
* 3-Oxopropane-1-sulfonate + CoA + NAD+ <=> 3-Sulfopropionyl-CoA + NADH + H+ (R13573, EC 1.2.1.-)
* (2S)-2,3-Dihydroxypropane-1-sulfonate + NADP+ <=> 2-Oxo-3-hydroxypropane-1-sulfonate + NADPH + H+ (R13574, EC 1.1.1.-)
* 2-Oxo-3-hydroxypropane-1-sulfonate + NADH + H+ <=> (R)-2,3-Dihydroxypropane-1-sulfonate + NAD+ (R13575, EC 1.1.1.-)

Pathways
* Oxidative phosphorylation (map00190)
* Photosynthesis (map00195)
* Metabolic pathways (map01100)
* cAMP signaling pathway (map04024)
* Plant hormone signal transduction (map04075)
* Cardiac muscle contraction (map04260)
* Adrenergic signaling in cardiomyocytes (map04261)
* Apelin signaling pathway (map04371)
* Thermogenesis (map04714)
* Synaptic vesicle cycle (map04721)
* Taste transduction (map04742)
* Inflammatory mediator regulation of TRP channels (map04750)
* Thyroid hormone signaling pathway (map04919)
* Proximal tubule bicarbonate reclamation (map04964)
* Collecting duct acid secretion (map04966)
* Salivary secretion (map04970)
* Gastric acid secretion (map04971)
* Pancreatic secretion (map04972)
* Protein digestion and absorption (map04974)
* Bile secretion (map04976)
* Vitamin digestion and absorption (map04977)
* Mineral absorption (map04978)
* Folate transport and metabolism (map04981)
* Vibrio cholerae infection (map05110)
* Epithelial cell signaling in Helicobacter pylori infection (map05120)
* Influenza A (map05164)
* Rheumatoid arthritis (map05323)

Modules
* NADH:ubiquinone oxidoreductase, mitochondria (M00142)
* NADH dehydrogenase (ubiquinone) Fe-S protein/flavoprotein complex, mitochondria (M00143)
* NADH:quinone oxidoreductase, prokaryotes (M00144)
* NAD(P)H:quinone oxidoreductase, chloroplasts and cyanobacteria (M00145)
* NADH dehydrogenase (ubiquinone) 1 alpha subcomplex (M00146)
* NADH dehydrogenase (ubiquinone) 1 beta subcomplex (M00147)
* Cytochrome bc1 complex respiratory unit (M00151)
* Cytochrome bc1 complex (M00152)
* Cytochrome bd ubiquinol oxidase (M00153)
* Cytochrome c oxidase (M00154)
* Cytochrome c oxidase, prokaryotes (M00155)
* Cytochrome c oxidase, cbb3-type (M00156)

Networks
* Antioxidant system (cancer) (nt06253)
* Lysosome (nt06551)

Cross-references
* PubChem: 3380
* ChEBI: 15378 24636
